Relations of Homo sapiens TEX2 in Comparative Toxicogenomics Database, through Pathway Commons
This database curates links between chemicals and genes. Its gene-to-gene pairs are inferred by rule, often only because both genes are linked to the same chemical, so the cited papers may not show a direct effect.

TEX2 has its state changed by AQP7 [PMID 11972053, 32406909]; AQP9 [PMID 11972053, 19341753, 32406909]; AS3MT [PMID 28537708, 32406909]; CTSL [PMID 23968587, 32406909]; GSTO1 [PMID 16930657, 32406909]; PNP [PMID 12928150, 19248796, 32406909]; SLCO1B1 [PMID 16479312, 32406909].
TEX2 is affected by (-)-epigallocatechin 3-gallate [PMID 22079256]; 17beta-estradiol [PMID 31614463]; 17beta-hydroxy-5alpha-androstan-3-one [PMID 29581250]; 2-methylcholine [PMID 21179406]; 4,4'-sulfonyldiphenol [PMID 31601247]; Aflatoxin B2 alpha [PMID 30157460]; CGP 52608 [PMID 28238834]; FR900359 [PMID 37730182]; Lactic Acid [PMID 30851411]; N(alpha)-methyl-L-tryptophan [PMID 31054353]; aflatoxin B1 [PMID 27153756]; all-trans-retinoic acid [PMID 21934132]; aristolochic acid A [PMID 33212167]; arsenite(3-) [PMID 32406909]; benzo[a]pyrene [PMID 27901495]; benzo[a]pyrene diol epoxide I [PMID 19150397]; benzo[e]pyrene [PMID 30157460]; bis(2-ethylhexyl) phthalate [PMID 31163220]; caffeine [PMID 35688186]; copper(II) sulfate [PMID 19549813]; coumarin [PMID 35688186]; cyclosporin A [PMID 20106945, 25562108]; methapyrilene [PMID 30157460]; potassium chromate [PMID 22079256]; trichostatin A [PMID 28542535].
TEX2 is affected by valproic acid [PMID 23179753, 25979313, 28001369, 29154799].
TEX2 is in a complex with G3BP1; RORA.